MNXR157737: Galactolipid galactosyltransferase(16:0/16:0)

Reaction: 2 1,2-Diacyl-3-beta-D-galactosyl-sn-glycerol (n-C16) = Digalactosyl-diacylglycerol(n-C16) + 1,2-dihexadecanoyl-sn-glycerol
Not balanced or not checked.

The same reaction in each source database:
- BiGG GGGT_PALM_PALM_4_c (Galactolipid galactosyltransferase(16:0/16:0)): 1,2-Diacyl-sn-glycerol (dihexadecanoyl, n-C16:0) + Digalactosyl-diacylglycerol(n-C16) = 2 1,2-Diacyl-3-beta-D-galactosyl-sn-glycerol (n-C16)
